Regulon: ArgR regulon
Species: Brevibacterium linens BL2
Database: RegPrecise 3
Biological process: Arginine biosynthesis
Effector: Arginine
Regulator family: ArgR
Regulator locus tag: BlinB01003666
Regulog: ArgR - Micrococcineae
Regulator type: Transcription factor
Regulation mode: repressor (activator)
Size: 8 genes in 2 operons
Method: comparative genomics reconstruction; positions are relative to the first gene's start codon

Regulated operons:
Operon argG
  Site: ATGCATAACAATTCGA at 0 (score 4.1)
  argG (BlinB01001102): Argininosuccinate synthase (EC 6.3.4.5)
Operon argC-argJ-argB-argD-argF-argR-argH
  Site: TGGTATAGTTATACAT at -16 (score 4.3)
  argC (BlinB01003661): N-acetyl-gamma-glutamyl-phosphate reductase (EC 1.2.1.38)
  argJ (BlinB01003662): Glutamate N-acetyltransferase (EC 2.3.1.35) / N-acetylglutamate synthase (EC 2.3.1.1)
  argB (BlinB01003663): Acetylglutamate kinase (EC 2.7.2.8)
  argD (BlinB01003664): Acetylornithine aminotransferase (EC 2.6.1.11) / N-succinyl-L,L-diaminopimelate aminotransferase (EC 2.6.1.17)
  argF (BlinB01003665): Ornithine carbamoyltransferase (EC 2.1.3.3)
  argR (BlinB01003666): Arginine metabolism transcriptional regulator ArgR, ArgR family
  argH (BlinB01003667): Argininosuccinate lyase (EC 4.3.2.1)
